Automatic matches of the figure's words to Homo sapiens gene names (unchecked): HPR, NADK, ALAD

Paper: PMC2857869
Pathway figure: Metabolic Engineering for Production of Biorenewable Fuels and Chemicals: Contributions of Synthetic Biology
